BPTF (bromodomain PHD finger transcription factor)
Signalling relations curated in SPIKE. Organism: Homo sapiens.

- Member of: NURF (complex)
- Upstream: ATM regulates (effect not stated) BPTF by phosphorylation [Matsuoka 2007, PMID 17525332]
- Interacts with: H3C1 [PMID 16728976]; FBLN2 (IP) [PMID 16713569]; H3 [PMID 16728976]; KEAP1 (Y2H) [PMID 15379550]; MAZ (Y2H) [PMID 10727212]; SMAD3 [PMID 18974875]; SMAD2 [PMID 18974875]; RBBP4 [PMID 14609955]; RBBP7 [PMID 14609955]